MNXR180607: R_Bc7

Reaction: L-alanine (MNXM1105732) = L-Alanine_biomass (MNXM527720)
Not balanced or not checked.
Compounds:
- L-alanine (MNXM1105732; chebi:57972), C3H7NO2, charge 0, SMILES C[C@H]([NH3+])C(=O)[O-]
- L-Alanine_biomass (MNXM527720; seedM:cpd29799)

The same reaction in each source database:
- ModelSEED rxn34275 (R_Bc7): L-Alanine = L-Alanine_biomass
